EC 4.1.2.13: fructose-bisphosphate aldolase (BRENDA) (part 9 of 9)
Reaction: D-fructose 1,6-bisphosphate = glycerone phosphate + D-glyceraldehyde 3-phosphate

Han, X.; Zhu, X.; Hong, Z.; Wei, L.; Ren, Y.; Wan, F.; Zhu, S.; Peng, H.; Guo, L.; Rao, L.; Feng, L.; Wan, J. Structure-based rational design of novel inhibitors against fructose-1,6-bisphosphate aldolase from Candida albicans (2017), J. Chem. Inf. Model., 57, 1426-1438 .
Organisms: Candida albicans, Candida albicans ATCC MYA-2876
IC50: 0.0027 mM for (2E)-1-(4-nitrophenyl)-2-[(4-nitrophenyl)methylidene]hydrazine (at pH 7.4 and 30°C) [Candida albicans]; 0.00276 mM for (2E)-1-(4-nitrophenyl)-2-[(4-nitrophenyl)methylidene]hydrazine (pH and temperature not specified in the publication, wild-type enzyme) [Candida albicans]; 0.0041 mM for (1E)-1-[([1,1'-biphenyl]-4-yl)methylidene]-2-(4-nitrophenyl)hydrazine (pH and temperature not specified in the publication) [Candida albicans]; 0.0041 mM for (1E)-1-[([1,1'-biphenyl]-4-yl)methylidene]-2-(4-nitrophenyl)hydrazine (at pH 7.4 and 30°C) [Candida albicans]; 0.00564 mM for (1E)-1-[(4-chlorophenyl)methylidene]-2-(4-nitrophenyl)hydrazine (pH and temperature not specified in the publication) [Candida albicans]; 0.006 mM for 5-bromo-3-[(E)-[2-(4-nitrophenyl)hydrazinylidene]methyl]-1H-indole (at pH 7.4 and 30°C) [Candida albicans]; 0.0064 mM for (1E)-1-[(4-chlorophenyl)methylidene]-2-(4-nitrophenyl)hydrazine (at pH 7.4 and 30°C) [Candida albicans]; 0.00643 mM for 5-bromo-3-[(E)-[2-(4-nitrophenyl)hydrazinylidene]methyl]-1H-indole (pH and temperature not specified in the publication) [Candida albicans]; 0.0075 mM for (1E)-1-[1-(4-bromophenyl)ethylidene]-2-(4-nitrophenyl)hydrazine (pH and temperature not specified in the publication) [Candida albicans]; 0.0075 mM for (1E)-1-[1-(4-bromophenyl)ethylidene]-2-(4-nitrophenyl)hydrazine (at pH 7.4 and 30°C) [Candida albicans]; 0.0094 mM for 4-[(E)-[2-(4-nitrophenyl)hydrazinylidene]methyl]benzonitrile (pH and temperature not specified in the publication) [Candida albicans]; 0.0094 mM for 4-[(E)-[2-(4-nitrophenyl)hydrazinylidene]methyl]benzonitrile (at pH 7.4 and 30°C) [Candida albicans]; 0.0126 mM for (1E)-1-[(4-fluorophenyl)methylidene]-2-(4-nitrophenyl)hydrazine (pH and temperature not specified in the publication) [Candida albicans]; 0.0126 mM for (1E)-1-[(4-fluorophenyl)methylidene]-2-(4-nitrophenyl)hydrazine (at pH 7.4 and 30°C) [Candida albicans]; 0.017 mM for 3-[2-(2-hydroxy-4-nitrophenyl)hydrazinylidene]pentane-2,4-dione (pH and temperature not specified in the publication) [Candida albicans]; 0.017 mM for 3-[2-(2-hydroxy-4-nitrophenyl)hydrazinylidene]pentane-2,4-dione (at pH 7.4 and 30°C) [Candida albicans]; 0.02 mM for (1E)-1-[(4-methylphenyl)methylidene]-2-(4-nitrophenyl)hydrazine (pH and temperature not specified in the publication) [Candida albicans]; 0.02 mM for (2E)-1-(4-nitrophenyl)-2-[(5-nitrothiophen-2-yl)methylidene]hydrazine (pH and temperature not specified in the publication) [Candida albicans]; 0.02 mM for 3-[2-(2-hydroxy-4-nitrophenyl)hydrazinylidene]pentane-2,4-dione (pH and temperature not specified in the publication) [Candida albicans]; 0.02 mM for 3-[2-(4-nitrophenyl)hydrazinylidene]pentane-2,4-dione (pH and temperature not specified in the publication) [Candida albicans]; 0.02 mM for (1E)-1-[(4-methylphenyl)methylidene]-2-(4-nitrophenyl)hydrazine (at pH 7.4 and 30°C) [Candida albicans]; 0.02 mM for (2E)-1-(4-nitrophenyl)-2-[(5-nitrothiophen-2-yl)methylidene]hydrazine (at pH 7.4 and 30°C) [Candida albicans]; 0.02 mM for (2E)-2-[2-(2-hydroxy-4-nitrophenyl)hydrazinylidene]-3-oxobutanamide (at pH 7.4 and 30°C) [Candida albicans]; 0.02 mM for 3-[2-(4-nitrophenyl)hydrazinylidene]pentane-2,4-dione (at pH 7.4 and 30°C) [Candida albicans]; 0.025 mM for 1-(4-[(E)-[2-(4-nitrophenyl)hydrazinylidene]methyl]phenyl)-1H-1,2,4-triazole (pH and temperature not specified in the publication) [Candida albicans]; 0.025 mM for 1-(4-[(E)-[2-(4-nitrophenyl)hydrazinylidene]methyl]phenyl)-1H-1,2,4-triazole (at pH 7.4 and 30°C) [Candida albicans]; 0.026 mM for (2E)-2-[2-(4-nitrophenyl)hydrazinylidene]-1-phenylethan-1-one (pH and temperature not specified in the publication) [Candida albicans]; 0.026 mM for (2E)-2-[2-(4-nitrophenyl)hydrazinylidene]-1-phenylethan-1-one (at pH 7.4 and 30°C) [Candida albicans]; 0.038 mM for 3-[2-(2-hydroxyphenyl)hydrazinylidene]pentane-2,4-dione (pH and temperature not specified in the publication) [Candida albicans]; 0.038 mM for 3-[2-(2-hydroxyphenyl)hydrazinylidene]pentane-2,4-dione (at pH 7.4 and 30°C) [Candida albicans]
IC50: 0.043 mM for 3-[2-(2-methyl-4-nitrophenyl)hydrazinylidene]pentane-2,4-dione (pH and temperature not specified in the publication) [Candida albicans]; 0.043 mM for 3-[2-(2-methyl-4-nitrophenyl)hydrazinylidene]pentane-2,4-dione (at pH 7.4 and 30°C) [Candida albicans]
Function: drug target (the enzyme is an attractive targets for the discovery of drugs to combat invasive fungal infection, because it is absent in animals and higher plants. It is a promising target for the discovery of drugs against azole-resistant fungal pathogens in the future) [Candida albicans]
Variants: D289A (the mutant enzyme exhibits higher resistance against inhibitor (2E)-1-(4-nitrophenyl)-2-[(4-nitrophenyl)methylidene]hydrazine compared to the wild type) [Candida albicans]; D289A (compound 3g exhibits similar inhibitory activities to the mutant enzyme (0.0031 mM) as compared to wild-type enzyme) [Candida albicans]; R332A (the mutant enzyme exhibits higher resistance against inhibitor (2E)-1-(4-nitrophenyl)-2-[(4-nitrophenyl)methylidene]hydrazine compared to the wild type) [Candida albicans]; R332A (mutation results in 60fold (0.101 mM) increase of Ki value for compound 3g compared with wild-type enzyme Ca-FBA-II (0.0017 mM)) [Candida albicans]; S62A (the mutant enzyme exhibits higher resistance against inhibitor (2E)-1-(4-nitrophenyl)-2-[(4-nitrophenyl)methylidene]hydrazine compared to the wild type) [Candida albicans]; S62A (mutation results in about 15fold increase of the Ki value of S62A (0.0315 mM) as compared to wild-type enzyme) [Candida albicans]; T290A (the mutant enzyme exhibits higher resistance against inhibitor (2E)-1-(4-nitrophenyl)-2-[(4-nitrophenyl)methylidene]hydrazine compared to the wild type) [Candida albicans]; T290A (mutation results in 130fold (0.230 mM) increase of Ki value for compound 3g as compared with wild-type enzyme Ca-FBA-II (0.0017 mM)) [Candida albicans]
Cloning: expressed in Escherichia coli BL21(DE3) cells [Candida albicans]
Names used: Ca-FBA-II [Candida albicans]; class II fructose-1,6-bisphosphate aldolase [Candida albicans]; FBA-II [Candida albicans]; fructose-1,6-bisphosphate aldolase [Candida albicans]

Tonkin, M.L.; Halavaty, A.S.; Ramaswamy, R.; Ruan, J.; Igarashi, M.; Ngo, H.M.; Boulanger, M.J. Structural and functional divergence of the aldolase fold in Toxoplasma gondii (2015), J. Mol. Biol., 427, 840-852 .
Organisms: Toxoplasma gondii, Toxoplasma gondii ATCC 50611
Protein: TGME49_236040 (A0A125YGE6) [Toxoplasma gondii, Toxoplasma gondii ATCC 50611]
Substrates and products: D-fructose 1,6-bisphosphate -> glycerone phosphate + D-glyceraldehyde 3-phosphate [Toxoplasma gondii, Toxoplasma gondii ATCC 50611]
Function: metabolism (the enzyme is involved in glycolysis) [Toxoplasma gondii]
Expression: constitutively expressed at steady state levels in all developmental stages [Toxoplasma gondii]
Subunits: dimer (2 * 37000) [Toxoplasma gondii]
Molecular weight: 74000 Da [Toxoplasma gondii]
Crystal structure: the enzyme crystallizes with one molecule in the asymmetric unit and adopts an alpha8/beta8 TIM barrel fold classically associated with members of the aldolase family [Toxoplasma gondii]
Cloning: expression in Escherichia coli BL21 [Toxoplasma gondii]
Names used: F16BP aldolase [Toxoplasma gondii]; TgALD1 [Toxoplasma gondii]

Shams, F.; Oldfield, N.J.; Lai, S.K.; Tunio, S.A.; Wooldridge, K.G.; Turner, D.P. Fructose-1,6-bisphosphate aldolase of Neisseria meningitidis binds human plasminogen via its C-terminal lysine residue (2016), MicrobiologyOpen, 5, 340-350 .
Organisms: Neisseria meningitidis
Natural substrates and products: D-fructose 1,6-bisphosphate -> glycerone phosphate + D-glyceraldehyde 3-phosphate
Substrates and products: the enzyme binds to human glu-plasminogen in a dose-dependent manner
Function: physiological function (the enzyme is involved in adhesion to host cells. It binds human plasminogen via its C-terminal lysine residue, whereas subterminal lysine residues are not involved)
Localisation: cell surface; cell surface (surface-exposed enzyme)
Cloning: expressed in Escherichia coli JM109 cells
Purification: Ni Sepharose 6 column chromatography and Sephadex G-25 gel filtration
Names used: FBA; fructose-1,6-bisphosphate aldolase

Ziveri, J.; Tros, F.; Guerrera, I.C.; Chhuon, C.; Audry, M.; Dupuis, M.; Barel, M.; Korniotis, S.; Fillatreau, S.; Gales, L.; Cahoreau, E.; Charbit, A. The metabolic enzyme fructose-1,6-bisphosphate aldolase acts as a transcriptional regulator in pathogenic Francisella (2017), Nat. Commun., 8, 853 .
Organisms: Francisella tularensis subsp. novicida, Francisella tularensis subsp. novicida U112
Protein: fbaA (A0Q7I9) [Francisella tularensis subsp. novicida, Francisella tularensis subsp. novicida U112]
Natural substrates and products: D-fructose 1,6-bisphosphate <=> glycerone phosphate + D-glyceraldehyde 3-phosphate [Francisella tularensis subsp. novicida, Francisella tularensis subsp. novicida U112]
Function: drug target (potential target for drug development against pathogenic bacteria) [Francisella tularensis subsp. novicida]; malfunction (enzyme inactivation impairs virulence and increases resistance to oxidative stress) [Francisella tularensis subsp. novicida]; physiological function (the enzyme is important for bacterial multiplication in macrophages in the presence of gluconeogenic substrates. In addition, there is a direct role of this metabolic enzyme in transcription regulation of genes katG and rpoA, encoding catalase and an RNA polymerase subunit, respectively) [Francisella tularensis subsp. novicida]; physiological function (the enzyme occupies a central position in glycolysis and gluconeogenesis pathways. Fructose-bisphosphate aldolase is important for bacterial multiplication in macrophages in the presence of gluconeogenic substrates. Direct role of this metabolic enzyme in transcription regulation of genes katG and rpoA, encoding catalase and an RNA polymerase subunit, respectively) [Francisella tularensis subsp. novicida]
Names used: FBA [Francisella tularensis subsp. novicida]; fructose-1,6-bisphosphate aldolase [Francisella tularensis subsp. novicida]; fructose-bisphosphate aldolase [Francisella tularensis subsp. novicida]

Zhang, C.S.; Hawley, S.A.; Zong, Y.; Li, M.; Wang, Z.; Gray, A.; Ma, T.; Cui, J.; Feng, J.W.; Zhu, M.; Wu, Y.Q.; Li, T.Y.; Ye, Z.; Lin, S.Y.; Yin, H.; Piao, H.L.; Hardie, D.G.; Lin, S.C. Fructose-1,6-bisphosphate and aldolase mediate glucose sensing by AMPK (2017), Nature, 548, 112-116 .
Organisms: Homo sapiens, Mus musculus
Natural substrates and products: D-fructose 1,6-bisphosphate -> glycerone phosphate + D-glyceraldehyde 3-phosphate [Homo sapiens]
Function: malfunction (knockdown of fructose-1,6-bisphosphate aldolases activates AMP-activated protein kinase even in cells with abundant glucose, while the catalysis-defective D34S aldolase mutant, which still binds fructose-1,6-bisphosphate, blocks AMP-activated protein kinase activation) [Mus musculus]; metabolism (the enzyme is a sensor of glucose availability that regulates AMP-activated protein kinase) [Homo sapiens]; physiological function (the enzyme is involved in glycolysis) [Mus musculus]; physiological function (the enzyme is a natural fructose-1,6-bisphosphate receptor that transmits the effects of glucose shortage to AMP-activated protein kinase via the v-ATPase-Ragulator-AXIN/LKB1 complex) [Mus musculus]
Source tissue: HEK-293 cell [Homo sapiens]; HEK-293T cell [Homo sapiens]; HEK-AD293 cell [Homo sapiens]; liver [Mus musculus]
Variants: D34S (catalytically inactive mutant which still binds to D-fructose 1,6-bisphosphate) [Homo sapiens]; D34S (catalysis-defective mutant enzyme) [Mus musculus]
Names used: aldoA [Homo sapiens]; Fructose 1,6-bisphosphate aldolase [Homo sapiens]

Prompipak, J.; Senawong, T.; Jokchaiyaphum, K.; Siriwes, K.; Nuchadomrong, S.; Laha, T.; Sripa, B.; Senawong, G. Characterization and localization of Opisthorchis viverrini fructose-1,6-bisphosphate aldolase (2017), Parasitol. Int., 66, 413-418 .
Organisms: Opisthorchis viverrini
Natural substrates and products: D-fructose 1,6-bisphosphate -> glycerone phosphate + D-glyceraldehyde 3-phosphate
Function: physiological function (important enzyme in the glycolytic pathway)
Source tissue: metacercaria
Subunits: x * 39540, calculated from amino acid sequence; x * 41700, isoform FBPA-1, SDS-PAGE; x * 41710, isoform FBPA-1, calculated from amino acid sequence
Molecular weight: 41710 Da (calculated from sequence)
pI: 7.6 (calculated from amino acid sequence); 8.07 (calculated from sequence); 8.1 (isoform FBPA-1, calculated from amino acid sequence)
Cloning: expressed in Escherichia coli BL21(DE3) cells; the recombinant OvFBPA-1 protein is expressed as a soluble form in Escherichia coli at 25°C with N-terminal His-tagged fusion protein
Purification: Ni-NTA column chromatography
Names used: FBPA; FBPA-1 (isoform); fructose-1,6-bisphosphate aldolase; OvFBPA-1

Hou, Q.; Sheng, X.; Liu, Y. QM/MM studies of the mechanism of unusual bifunctional fructose-1,6-bisphosphate aldolase/phosphatase (2014), Phys. Chem. Chem. Phys., 16, 11366-11373 .
Organisms: Sulfurisphaera tokodaii, Sulfurisphaera tokodaii DSM 16993
Protein: fbp (F9VMT6) [Sulfurisphaera tokodaii, Sulfurisphaera tokodaii DSM 16993]
Natural substrates and products: D-fructose 1,6-bisphosphate -> glycerone phosphate + D-glyceraldehyde 3-phosphate [Sulfurisphaera tokodaii, Sulfurisphaera tokodaii DSM 16993]
Substrates and products: D-fructose 1,6-bisphosphate <=> glycerone phosphate + D-glyceraldehyde 3-phosphate (a combined quantum mechanics and molecular mechanics (QM/MM) method is used to study the mechanism of the enzme. The whole reaction process can be divided into seven steps. The calculations demonstrat the formation of the Schiff intermediate in the . The rate-limiting step undergoes a concerted mechanism, in which the formation of C3-C4 bond of D-fructose 1,6-bisphosphate and proton transfer from Tyr229 occurs simultaneously) [Sulfurisphaera tokodaii, Sulfurisphaera tokodaii DSM 16993]; Glycerone phosphate + D-glyceraldehyde 3-phosphate <=> D-Fructose 1,6-bisphosphate (a combined quantum mechanics and molecular mechanics (QM/MM) method is used to study the mechanism of the enzme. The whole reaction process can be divided into seven steps. The calculations demonstrat the formation of the Schiff intermediate in the . The rate-limiting step undergoes a concerted mechanism, in which the formation of C3-C4 bond of D-fructose 1,6-bisphosphate and proton transfer from Tyr229 occurs simultaneously) [Sulfurisphaera tokodaii, Sulfurisphaera tokodaii DSM 16993]
Metals and ions: Mg2+ (contains 3 Mg2+ ions) [Sulfurisphaera tokodaii]
Names used: FBP aldolase [Sulfurisphaera tokodaii]; FBPA [Sulfurisphaera tokodaii]; FBPA/P [Sulfurisphaera tokodaii]; fructose-1,6-bisphosphate aldolase [Sulfurisphaera tokodaii]; fructose-1,6-bisphosphate aldolase/phosphatase [Sulfurisphaera tokodaii]

Cai, B.; Li, Q.; Liu, F.; Bi, H.; Ai, X. Decreasing fructose-1,6-bisphosphate aldolase activity reduces plant growth and tolerance to chilling stress in tomato seedlings (2018), Physiol. Plant., 163, 247-258 .
Organisms: Solanum lycopersicum
Natural substrates and products: D-fructose 1,6-bisphosphate -> glycerone phosphate + D-glyceraldehyde 3-phosphate
Function: malfunction (decreasing fructose-1,6-bisphosphate aldolase activity reduces plant growth and tolerance to chilling stress in tomato seedlings); malfunction (the interference of SlFBA7 expression decreases the regeneration of ribulose-1,5-bisphosphate and the CO2 fixation in the Calvin-Benson cycle and leads to reduced growth and development of tomato seedlings. Inhibition of SlFBA7 expression and activity of fructose-1,6-bisphosphate aldolase decreases the levels of net photosynthetic rate and increases the H2O2 and O2(ยท-) accumulation in the RNAi transgenic tomato seedlings under chilling stress); physiological function (the enzyme regulates growth and chilling tolerance of tomato seedlings); physiological function (important enzymes in the Calvin-Benson cycle)
Source tissue: seedling
Names used: FBA7; fructose-1,6-bisphosphate aldolase

Mendonca, M.; Moreira, G.M.; Conceicao, F.R.; Hust, M.; Mendonca, K.S.; Moreira, A.N.; Franca, R.C.; da Silva, W.P.; Bhunia, A.K.; Aleixo, J.A. Fructose 1,6-bisphosphate aldolase, a novel immunogenic surface protein on Listeria species (2016), PLoS ONE, 11, e0160544 .
Organisms: Listeria grayi, Listeria grayi 19120, Listeria innocua, Listeria innocua F4248, Listeria innocua Li01, Listeria ivanovii, Listeria ivanovii SE98, Listeria marthii, Listeria marthii BAA-1595, Listeria monocytogenes, Listeria monocytogenes 19113, Listeria monocytogenes 19114, Listeria monocytogenes 19116, Listeria monocytogenes 19117, Listeria monocytogenes 19118, Listeria monocytogenes 2479, Listeria monocytogenes 2482, Listeria monocytogenes 2540, Listeria monocytogenes F4244, Listeria monocytogenes F4260, Listeria monocytogenes Murray B, Listeria monocytogenes V7, Listeria rocourtiae, Listeria rocourtiae 109804, Listeria seeligeri, Listeria seeligeri 3954, Listeria seeligeri Ls02, Listeria welshimeri, Listeria welshimeri 35897, Listeria monocytogenes EGD, Listeria monocytogenes EGD ATCC BAA-679
Protein: fbaA (Q8Y498) [Listeria monocytogenes EGD, Listeria monocytogenes EGD ATCC BAA-679]
Natural substrates and products: D-fructose 1,6-bisphosphate -> glycerone phosphate + D-glyceraldehyde 3-phosphate [Listeria monocytogenes, Listeria seeligeri, Listeria innocua, Listeria ivanovii, Listeria welshimeri, Listeria grayi, Listeria marthii, Listeria rocourtiae, Listeria monocytogenes 2540, Listeria grayi 19120, Listeria monocytogenes 2479, Listeria monocytogenes 19118, Listeria monocytogenes 19116, Listeria monocytogenes 19114, Listeria innocua Li01, Listeria seeligeri Ls02, Listeria monocytogenes V7, Listeria monocytogenes F4244, Listeria monocytogenes F4260, Listeria monocytogenes Murray B, Listeria ivanovii SE98, Listeria monocytogenes 2482, Listeria rocourtiae 109804, Listeria monocytogenes 19113, Listeria monocytogenes 19117, Listeria marthii BAA-1595, Listeria seeligeri 3954, Listeria innocua F4248, Listeria welshimeri 35897]
Localisation: cell wall [Listeria monocytogenes, Listeria seeligeri, Listeria innocua, Listeria ivanovii, Listeria welshimeri, Listeria grayi, Listeria marthii, Listeria rocourtiae]
Subunits: x * 30000, SDS-PAGE [Listeria monocytogenes, Listeria seeligeri, Listeria innocua, Listeria ivanovii, Listeria welshimeri, Listeria grayi, Listeria marthii, Listeria rocourtiae]
Cloning: expressed in Escherichia coli BL21(DE3) cells [Listeria monocytogenes, Listeria seeligeri, Listeria innocua, Listeria ivanovii, Listeria welshimeri, Listeria grayi, Listeria marthii, Listeria rocourtiae]; expression in Escherichia coli [Listeria monocytogenes EGD]
Application: diagnostics (fructose-1,6-bisphosphate aldolase is an immunogenic surface target useful for the detection of Listeria genus. Listeria monocytogenes is a major public health concern and a potential economic burden regarding food industry) [Listeria monocytogenes EGD]; food industry (fructose-1,6-bisphosphate aldolase is an immunogenic surface target useful for the detection of Listeria genus. Listeria monocytogenes is a major public health concern and a potential economic burden regarding food industry) [Listeria monocytogenes EGD]; medicine (the enzyme is the antigen target of the monoclonal antibody 3F8 useful for the detection of Listeria genus) [Listeria monocytogenes, Listeria seeligeri, Listeria innocua, Listeria ivanovii, Listeria welshimeri, Listeria grayi, Listeria marthii, Listeria rocourtiae]
Names used: FBA [Listeria monocytogenes, Listeria seeligeri, Listeria innocua, Listeria ivanovii, Listeria welshimeri, Listeria grayi, Listeria marthii, Listeria rocourtiae]; FBA class II [Listeria monocytogenes EGD]; fructose-1,6-bisphosphate aldolase [Listeria monocytogenes, Listeria seeligeri, Listeria innocua, Listeria ivanovii, Listeria welshimeri, Listeria grayi, Listeria marthii, Listeria rocourtiae]; fructose-1,6-bisphosphate aldolase class II [Listeria monocytogenes EGD]

Zeng, Y.; Tan, X.; Zhang, L.; Jiang, N.; Cao, H. Identification and expression of fructose-1,6-bisphosphate aldolase genes and their relations to oil content in developing seeds of tea oil tree (Camellia oleifera) (2014), PLoS ONE, 9, e107422 .
Organisms: Camellia oleifera
Protein: F8V2Y3, L0HLF8, L0HNG6, L0HP42 (tea oil tree, variant Hua shuo; F8V2Y3: var. Hua shuo; L0HLF8: var. Hua shuo; L0HNG6: var. Hua shuo; L0HP42: var. Hua shuo)
Natural substrates and products: D-fructose 1,6-bisphosphate -> glycerone phosphate + D-glyceraldehyde 3-phosphate
Substrates and products: D-fructose 1,6-bisphosphate <=> glycerone phosphate + D-glyceraldehyde 3-phosphate; Glycerone phosphate + D-glyceraldehyde 3-phosphate -> D-Fructose 1,6-bisphosphate
Function: physiological function (CoFAD2 is directly involved in fatty acid metabolic pathway in the oilseeds); physiological function (fructose-1,6-bisphosphate aldolase (CoFBA) and stearoyl-ACP desaturase (CoSAD) gene expression is well-correlated with oil content in Camellia seeds)
Expression: down-regulated (in more mature seeds collected in late October, the expression levels is slightly down-regulated); up-regulated (mRNA levels is low but detectable at the initial oil synthesis stage (May 5 sample), gradually increases during the next two months, upregulates sharply in early September and reaches peak levels in late September); up-regulated (mRNA levels is low but detectable at the initial oil synthesis stage (May 5 sample), gradually increases during the next two months, upregulates sharply in early September and reaches peak levels in late September. In more mature seeds collected in late October the expression level is still increased)
Source tissue: seed
Application: molecular biology (the enzyme gene controls the flux of key intermediates for oil biosynthesis); synthesis (tea oil yield can be improved by enhanced expression of fructose-1,6-bisphosphate aldolase and stearoyl-ACP desaturase genes in transgenic plants)
Names used: CoFBA1; CoFBA2; CoFBA3; CoFBA4; FBA; fructose-1,6-bisphosphate aldolase

Droppelmann, C.A.; Saez, D.E.; Asenjo, J.L.; Yanez, A.J.; Garcia-Rocha, M.; Concha, I.I.; Grez, M.; Guinovart, J.J.; Slebe, J.C. A new level of regulation in gluconeogenesis metabolic state modulates the intracellular localization of aldolase B and its interaction with liver fructose-1,6-bisphosphatase (2015), Biochem. J., 472, 225-237 .
Organisms: Rattus norvegicus, Rattus norvegicus Wistar
Protein: Aldob (P00884) [Rattus norvegicus, Rattus norvegicus Wistar]
Natural substrates and products: D-fructose 1,6-bisphosphate + H2O -> glycerone phosphate + D-glyceraldehyde 3-phosphate [Rattus norvegicus, Rattus norvegicus Wistar]
Function: drug target (the enzyme (FBPase-1) is considered to be a new target for the control of diabetes) [Rattus norvegicus]; metabolism (metabolic conditions modulate aldolase B and FBPase-1 activity at the cellular level through the regulation of their interaction, suggesting that their association confers a catalytic advantage for both enzymes) [Rattus norvegicus]; physiological function (fructose-1,6-bisphosphate aldolase B catalyses the reversible reaction of glyceraldehyde-3-phosphate (G3-P) and dihydroxyacetone phosphate (DHAP) to form fructose 1,6-bisphosphate and participates in both gluconeogenesis and glycolysis. In vitro protein-protein interaction analysis between liver fructose 1,6-bisphosphate aldolase B and liver fructose 1,6-bisphosphatase (FBPase-1) shows a specific and regulable interaction between them, whereas aldolase A (muscle isozyme) and FBPase-1 show no interaction, by real-time interaction analysis by surface plasmon resonance. The interaction between aldolase B and FBPase-1 is specific and reversible. The affinity of the aldolase B and FBPase-1 complex is modulated by intermediate metabolites, but only in the presence of K+. A decreased association constant is observed in the presence of adenosine monophosphate, fructose-2,6-bisphosphate, fructose-6-phosphate and inhibitory concentrations of fructose-1,6-bisphosphate. Conversely, the association constant of the complex increases in the presence of dihydroxyacetone phosphate (DHAP) and non-inhibitory concentrations of fructose-1,6-bisphosphate. FBPase-1 guides the cellular localization of aldolase B) [Rattus norvegicus]
Localisation: cytoplasm (mainly) [Rattus norvegicus]; liver fructose 1,6-bisphosphatase (FBPase-1) guides the cellular localization of aldolase B [Rattus norvegicus]; nucleus [Rattus norvegicus]
Source tissue: hepatocyte [Rattus norvegicus]; kidney [Rattus norvegicus]; liver [Rattus norvegicus]; liver (aldolase B is the predominant isozyme in liver and is also expressed in kidney) [Rattus norvegicus]; coexpression of fructose 1,6-bisphosphate aldolase B and fructose 1,6-bisphosphatase (FBPase-1) in cultured cells [Rattus norvegicus]
Subunits: x * 38000, recombinant enzyme, SDS-PAGE [Rattus norvegicus]
Molecular weight: 38000 Da (gel filtration) [Rattus norvegicus]; 38000 Da (gel filtration, recombinant enzyme) [Rattus norvegicus]
Cloning: gene Aldob, recombinant expression of GST-tagged liver enzyme in Escherichia coli strain BL21(DE3) [Rattus norvegicus]
Purification: recombinant GST-tagged liver enzyme from Escherichia coli strain BL21(DE3) by glutathione affinity chromatography [Rattus norvegicus]
Names used: Aldob [Rattus norvegicus]; aldolase B [Rattus norvegicus]; F1,6-P2 aldolase [Rattus norvegicus]; fructose-1,6-bisphosphate aldolase B [Rattus norvegicus]

Zhang, L.; Guo, Z.; Huang, J.; Liu, M.; Wang, Y.; Ji, C. Expression, purification, crystallization and preliminary X-ray crystallographic analysis of fructose-1,6-bisphosphate aldolase from Escherichia coli (2014), Acta Crystallogr. F Struct. Biol. Commun., 70, 1376-1379 .
Organisms: Escherichia coli
Temperature optimum: 57 °C
Thermal stability: 55 °C (12 h, enzyme retains almost 100% activity)
Crystal structure: crystals of recombinant fructose-1,6-bisphosphate aldolase class I are obtained by the sitting-drop vapour-diffusion technique in a condition consisting of 19 mg/ml FBPA I in 0.1 M Tris pH 9.0, 10% (w/v) polyethylene glycol 8000 and diffract to 2.0 A resolution. The crystals belong to the monoclinic space group C2, with unit-cell parameters 217.7 A (a), 114.9 A (b), 183.9 A (c), 124.6° (beta)
Cloning: overexpression in Escherichia coli
Names used: FBPA I; fructose-1,6-bisphosphate aldolase